Type: protein
Organism: Homo sapiens

Curated causal relations that act on it:
1. CSNK2A1 (Casein kinase II subunit alpha) up-regulates [this protein] by phosphorylation at Ser485 (QPDNSSDsDYDLHGA), Ser483 (SMQPDNSsDSDYDLH), Ser482 (SSMQPDNsSDSDYDL).
  Evidence (PMID 9834084; Homo sapiens): In this study, we use jurkat t cell transfectants of [this protein] cytoplasmic tail mutants to reveal phosphorylation sites relevant to signal transduction. Our results show that casein kinase ii (ckii) is responsible for the constitutive phosphorylation of [this protein] molecules at a cluster of three serine residues located at the extreme c terminus (s458, s459, and s461)
2. LCK (Tyrosine-protein kinase Lck) up-regulates the activity of [this protein] by phosphorylation at Tyr487 (DNSSDSDyDLHGAQR), Tyr453 (ASHVDNEySQPPRNS).
  Evidence (PMID 11298344; Homo sapiens, T-lymphocyte): Tyrosine phosphorylation of [this protein] requires lck activity. We propose that t cell activation mediates [this protein] tyrosine phosphorylation at residues y429 and y463 mainly through the activation of lck
3. PRKCA (Protein kinase C alpha type) up-regulates [this protein] by phosphorylation at Thr436 (FHRNHTAtVRSHAEN), Thr434 (MSFHRNHtATVRSHA).
  Evidence (PMID 11123317; Homo sapiens): [this protein] is a good pkc substrate. Phosphorylation of [this protein] is necessary for [this protein]-mediated lipid second messenger generation.
4. PRKCG (Protein kinase C gamma type) up-regulates [this protein] by phosphorylation at Thr436 (FHRNHTAtVRSHAEN).
  Evidence (PMID 11123317; Homo sapiens): [this protein] is a good pkc substrate. Phosphorylation of [this protein] is necessary for [this protein]-mediated lipid second messenger generation.
5. FYN (Tyrosine-protein kinase Fyn) acts, with unknown effect, on [this protein] by phosphorylation at Tyr453 (ASHVDNEySQPPRNS), Tyr487 (DNSSDSDyDLHGAQR).
  Evidence (PMID 11298344; in vitro): Tyrosine-mutated [this protein] molecules have been used to show that residues Y429 and Y463 are targeted in vivo by protein tyrosine kinases following cell stimulation with anti-CD3 mAb or pervanadate. This is in agreement with data from direct in vitro kinase assays using purified recombinant Lck and Fyn protein tyrosine kinases.
6. PRKCA (Protein kinase C alpha type) acts, with unknown effect, on [this protein] by phosphorylation at Thr436 (FHRNHTAtVRSHAEN), Thr434 (MSFHRNHtATVRSHA).
  Evidence (PMID 11123317; Homo sapiens, JURKAT cell): Here, we present a selective mutagenesis analysis of two conserved threonine residues (T410 and T412) located at the membrane-proximal cytoplasmic region of [this protein]. These residues are contained within consensus phosphorylation motifs for protein kinase C and are shown here to be critical for in vivo protein kinase C-mediated phosphorylation of [this protein].
7. PRKCB (Protein kinase C beta type) acts, with unknown effect, on [this protein] by phosphorylation at Thr434 (MSFHRNHtATVRSHA), Thr436 (FHRNHTAtVRSHAEN).
  Evidence (PMID 11123317; Homo sapiens): Here, we present a selective mutagenesis analysis of two conserved threonine residues (T410 and T412) located at the membrane-proximal cytoplasmic region of [this protein]. These residues are contained within consensus phosphorylation motifs for protein kinase C and are shown here to be critical for in vivo protein kinase C-mediated phosphorylation of [this protein].
8. PRKCG (Protein kinase C gamma type) acts, with unknown effect, on [this protein] by phosphorylation at Thr434 (MSFHRNHtATVRSHA), Thr436 (FHRNHTAtVRSHAEN).
  Evidence (PMID 11123317; Homo sapiens): Here, we present a selective mutagenesis analysis of two conserved threonine residues (T410 and T412) located at the membrane-proximal cytoplasmic region of [this protein]. These residues are contained within consensus phosphorylation motifs for protein kinase C and are shown here to be critical for in vivo protein kinase C-mediated phosphorylation of [this protein].

Regulated entity: CD5
Identifier: P06127
Protein name: T-cell surface glycoprotein CD5